Caption: Proposed metabolic pathway of alflutinib in HLMs. The structure of 13 metabolites were showed. Except for M224, M486, M497, M554-1 and AST5902, the exact modified positions of other metabolites remained unclear
Paper: Alflutinib (AST2818), primarily metabolized by CYP3A4, is a potent CYP3A4 inducer. Xiao-yun Liu, et al. Acta Pharmacol Sin. 2020 Oct;41(10):1366-1376. PMC7608132, F5
Pathway figure: Proposed metabolic pathway of alflutinib in HLMs
